Melanoma NOS1 expression promotes dysfunctional IFN signaling
Melanoma NOS1 expression promotes dysfunctional IFN signaling. Qiuzhen Liu, et al. J Clin Invest. 2014 May 1;124(5):2147-2159. PMC4001531, Figure 4

(A) IFN signaling pathway according to IPA, which highlighted JAK1, JAK2, IFNA1, and IFNA2 downregulation in L-mels (green). (B) G-coupled receptor pathway according to IPA with receptor families. Gi-coupled receptors were upregulated in L-mels (red).

Automatic matches of the figure's words to Homo sapiens gene names (unchecked): JAK2, TYK2, JAK1, BAX, IFIT1, IRF9, IRF1, IFIT3, PSMB8, GRK4, FYN, GRK2, RAP1A, GRP, BRAF
